Type: protein
Organism: Homo sapiens

Curated causal relations that act on it:
- SLBP (Histone RNA hairpin-binding protein) increases the expression of [this protein] by translation regulation.
  Evidence (PMID 19155325; Homo sapiens, U2-OS cell): Synthesis of mature histone mRNA requires only a single processing reaction: an endonucleolytic cleavage between a conserved stem-loop and a purine-rich downstream element to form the 3' end. The stem-loop binding protein (SLBP) is required for processing, and following processing, histone mRNA is transported to the cytoplasm, where SLBP participates in translation of the histone mRNA We used radiolabeled probes generated by PCR targeting the open reading frame (ORF) to detect histones H2A, H2B, H3, H4, and H1 and used 7SK snRNA as a loading control (Fig. 2A). The abundance of histone H2A, H2B, H3, and H4 mRNAs is reduced to 37% to 70% of control levels in the SLBP knockdown cells when compared to the C2 control.
- MSL acetyltransferase (complex: MSL1, MSL3, KAT8, MSL2) down-regulates the activity of [this protein] by monoubiquitination at Lys36 (KKRKRTRkESYSIYI).
  Evidence (PMID 21726816; Homo sapiens): MSL1/2 ubiquitylates histone H2B on K 34. Importantly, only mono-ubiquitylation of H2B by MSL1/2 was detected in cells (data not shown), suggesting that MSL1/2, like RNF20/RNF40, was mainly a mono-ubiquitylase under physiological conditions.the MOF-MSL complex functions to promote both H4 K16ac and H2B K34ub. H2B K34ub, in turn, promotes H2B K120ub, H3 K4me3 and K79me2 to facilitate transcription elongation.

Regulated entity: H2BC1
Identifier: Q96A08
Protein name: Histone H2B type 1-A